Ursodeoxycholoyl-CoA (cpd17801) in ModelSEED biochemistry

formula C45H70N7O19P3S, charge -4; SMILES C[C@H](CCC(=O)SCCNC(=O)CCNC(=O)[C@H](O)C(C)(C)COP(=O)([O-])OP(=O)([O-])OC[C@H]1O[C@@H](n2cnc3c(N)ncnc32)[C@H](O)[C@@H]1OP(=O)([O-])[O-])[C@H]1CC[C@H]2[C@@H]3[C@@H](O)C[C@@H]4C[C@H](O)CC[C@]4(C)[C@H]3CC[C@]12C; InChIKey IIWDDMINEZBCTG-AIDYBKPZSA-J

Synonyms: 3alpha,7beta-Dihydroxy-5beta-cholanoyl-CoA

KEGG C17689; MetaCyc CPD-23243; ChEBI 137679

Formed in:
- Ursodiol + Deoxycholoyl-CoA <=> Deoxycholate + Ursodeoxycholoyl-CoA (rxn53569)
- Ursodiol + lithocholoyl-CoA <=> Lithocholate + Ursodeoxycholoyl-CoA (rxn53570)
- Ursodiol + allodeoxycholoyl-CoA <=> Allodeoxycholate + Ursodeoxycholoyl-CoA (rxn53571)
- ATP + CoA + Ursodiol <=> PPi + AMP + Ursodeoxycholoyl-CoA (rxn60388)
Consumed in:
- NAD + Ursodeoxycholoyl-CoA <=> NADH + H+ + 7beta-hydroxy-3-oxochol-24-oyl-CoA (rxn57670)
- Taurine + Ursodeoxycholoyl-CoA <=> CoA + H+ + Tauroursodeoxycholic acid (rxn58139)